Pathway: starch biosynthesis
Organism: Manihot esculenta (Cassava) (Jatropha manihot)

Class: Glycan biosynthesis

Member: Granule-bound starch synthase 1, chloroplastic/amyloplastic, gene WAXY, UniProt Q43784, EC 2.4.1.242
  an NDP-alpha-D-glucose + [(1->4)-alpha-D-glucosyl](n) = [(1->4)-alpha-D-glucosyl](n+1) + a ribonucleoside 5'-diphosphate + H(+) [RHEA:15873]
  Location: Plastid, chloroplast. Plastid, amyloplast
  Function: Responsible for the synthesis of amylose in reserve starch.
